IL2
Organism: Homo sapiens
Protein name: Interleukin-2

Ligands in cell-cell communication lists:
IL2RA (Interleukin-2 receptor subunit alpha): listed by HPMR (via LIANA); most lists have ligand and receptor the other way round
IL2RB (Interleukin-2 receptor subunit beta): listed by HPMR (via LIANA); most lists have ligand and receptor the other way round
IL2RG (Cytokine receptor common subunit gamma): listed by HPMR (via LIANA); most lists have ligand and receptor the other way round